Integrated salt response pathway network in P
Integrated regulatory network reveals the early salt tolerance mechanism of Populus euphratica. Jiafei Chen, et al. Sci Rep. 2017;7:6769. PMC5533726, Figure 6

Integrated salt response pathway network in P. euphratica. Dark blue arrows (active or repress) indicate known salt-response pathways in plants, other edges indicate co-expression relationships of the up- or down-regulated core genes connected with the Calcium (Ca2+) or ABA signal in the known pathways. Cyan nodes, TFs; red nodes, up-regulated core genes; green nodes, down-regulated core genes. Based on the relationships between identified TFs and up- or down-regulated core genes, three main TF clusters (1, 2, and 3) were identified. TF cluster 1 strongly connected with Ca2+ related up- or down-regulated core genes and might be involved in ABA-dependent pathway, TF cluster 2 strongly connected with Ca2+ related up- or down-regulated core genes but didn’t connected with ABA pathway, while TF cluster 3 weakly connected with several Ca2+ related up- or down-regulated core genes.

Automatic matches of the figure's words to Homo sapiens gene names (unchecked): PDLIM5, HMGB1, PLD5, PLD1, MYL4, GBF1, PLD4, PTPA, FAU, ABI1, PLD2, SOS2, TF, PLD3, SEC14L2, SCGB1D4, PLD6, SOS1, TERF1, RIT2, PIN1, MYB
